tarlatamab
Type: antibody, approved drug

Targets:
CD3e [CD3E] (antibody, binding; pKd 8.4; human; PMID 33203642)
delta like canonical Notch ligand 3 (antibody, binding; pKd 8.5; human; PMID 33203642)